Pathway: N-acetylmuramate degradation
Organism: Listeria welshimeri serovar 6b (strain ATCC 35897 / DSM 20650 / CCUG 15529 / CIP 8149 / NCTC 11857 / SLCC 5334 / V8)

Class: Amino-sugar metabolism

Member: N-acetylmuramic acid 6-phosphate etherase, gene murQ (lwe1677), UniProt A0AJB3, EC 4.2.1.126
  N-acetyl-D-muramate 6-phosphate + H2O = N-acetyl-D-glucosamine 6-phosphate + (R)-lactate [RHEA:26410]
  Function: Specifically catalyzes the cleavage of the D-lactyl ether substituent of MurNAc 6-phosphate, producing GlcNAc 6-phosphate and D-lactate.
  Evidence for the pathway: by sequence model
